Automatic matches of the figure's words to Homo sapiens gene names (unchecked): CREB3L1, RNF175, XBP1, DNAJB2, PLSCR4, HSPA1L, ADGRG6, HSPH1, SRPRA, MANF, FGF4, AKR1C2, HSPA1A, RNF5, MIOX, KLHDC3, AKR1C1, RHBDL3, KCNK2, CTDSP2, HSP90B1, KCNAB1, SDF2L1, HYOU1, AKR1E2, CALR, PDIA5, MMP1

Caption: Statistically significantly enriched gene ontology (GO) molecular processes (GO-terms) identified for 871 differential genes between radioiodine resistant cancers and other thyroid cancer samples. Differential gene names are shown in red. Circle size inversely reflects FDR-adjusted p-value for a differential GO-term identified. Filled part of a circle represents percentage share of matched differential genes in gene set of the respective GO-term. Links between the terms are taken from the STRING database.
Paper: DNA repair pathway activation features in follicular and papillary thyroid tumors, interrogated using 95 experimental RNA sequencing profiles. Uliana Vladimirova, et al. Heliyon. 2021 Mar;7(3):e06408. PMC7970325, F14
Pathway figure: Statistically significantly enriched gene ontology (GO) molecular processes (GO-terms) identified for 871 differential genes between radioiodine resistant cancers and other thyroid cancer samples
